ursodoxicoltaurine
Homo sapiens, Comparative Toxicogenomics Database, MeSH C031655

Ursodoxicoltaurine results in decreased expression of mRNA:
- ATF4, FABP4, GPBAR1 (PMID 24312631)

Ursodoxicoltaurine results in decreased expression of protein:
- EDN1 (PMID 15556138)

Interactions in context:
- ursodoxicoltaurine inhibits the reaction [ABCC1 protein results in increased export of 2',7'-bis-(carboxypropyl)-5(6)-carboxyfluorescein] (PMID 16101123)
- [ursodoxicoltaurine co-treated with Indomethacin] results in increased expression of APOB mRNA (PMID 32535746)
- [ursodoxicoltaurine co-treated with Tunicamycin] results in increased expression of APOB mRNA (PMID 32535746)
- ursodoxicoltaurine inhibits the reaction [Allopurinol results in decreased secretion of APOB protein] (PMID 32535746)
- ursodoxicoltaurine inhibits the reaction [Fluorouracil results in decreased expression of APOB mRNA] (PMID 32535746)
- ursodoxicoltaurine inhibits the reaction [Rifampin results in decreased expression of APOB mRNA] (PMID 32535746)
- ursodoxicoltaurine inhibits the reaction [Tunicamycin results in decreased secretion of APOB protein] (PMID 32535746)
- ursodoxicoltaurine inhibits the reaction [[APP gene mutant form co-treated with PSEN1 gene mutant form] results in decreased expression of BCL2 protein] (PMID 16923170)
- ursodoxicoltaurine inhibits the reaction [[APP gene mutant form co-treated with PSEN1 gene mutant form] results in increased activity of CASP2 protein] (PMID 16923170)
- ursodoxicoltaurine inhibits the reaction [[APP gene mutant form co-treated with PSEN1 gene mutant form] results in increased activity of CASP6 protein] (PMID 16923170)
- ursodoxicoltaurine inhibits the reaction [[APP gene mutant form co-treated with PSEN1 gene mutant form] results in increased expression of BAX protein] (PMID 16923170)
- ursodoxicoltaurine inhibits the reaction [[APP gene mutant form co-treated with PSEN1 gene mutant form] results in increased expression of TRP53 protein] (PMID 16923170)
- ursodoxicoltaurine inhibits the reaction [APP gene mutant form results in decreased expression of BCL2 protein] (PMID 16923170)
- ursodoxicoltaurine inhibits the reaction [APP gene mutant form results in increased activity of CASP2 protein] (PMID 16923170)
- ursodoxicoltaurine inhibits the reaction [APP gene mutant form results in increased activity of CASP6 protein] (PMID 16923170)
- ursodoxicoltaurine inhibits the reaction [APP gene mutant form results in increased expression of BAX protein] (PMID 16923170)
- ursodoxicoltaurine inhibits the reaction [APP gene mutant form results in increased expression of TRP53 protein] (PMID 16923170)
- ursodoxicoltaurine inhibits the reaction [pachymic acid results in increased expression of ATF4 protein] (PMID 35524978)
- ursodoxicoltaurine inhibits the reaction [Glucosamine results in increased expression of ATF6 mRNA] (PMID 20165829)
- 2-(4-morpholinyl)-8-phenyl-4H-1-benzopyran-4-one inhibits the reaction [ursodoxicoltaurine results in increased phosphorylation of and results in decreased activity of BAD protein] (PMID 17559149)
- ursodoxicoltaurine results in increased phosphorylation of and results in decreased activity of BAD protein (PMID 17559149)
- ursodoxicoltaurine affects the localization of and results in decreased susceptibility to BAX protein (PMID 12627974)
- ursodoxicoltaurine inhibits the reaction [pachymic acid results in decreased expression of BCL2 mRNA] (PMID 35524978)
- ursodoxicoltaurine inhibits the reaction [Tunicamycin results in increased expression of CANX protein] (PMID 27588471)
- ursodoxicoltaurine inhibits the reaction [Thapsigargin results in increased cleavage of CASP12 protein] (PMID 12198651)
- ursodoxicoltaurine inhibits the reaction [Cyclosporine results in increased cleavage of CASP3 protein] (PMID 35033536)
- ursodoxicoltaurine inhibits the reaction [pachymic acid results in increased activity of CASP3 protein] (PMID 35524978)
- ursodoxicoltaurine inhibits the reaction [SERPINA1 protein mutant form results in increased cleavage of and results in increased activity of CASP3 protein] (PMID 17559149)
- ursodoxicoltaurine inhibits the reaction [Taurodeoxycholic Acid results in increased activity of CASP3 protein] (PMID 12773247)
- ursodoxicoltaurine inhibits the reaction [Thapsigargin results in increased activity of CASP3 protein] (PMID 12198651)
- ursodoxicoltaurine inhibits the reaction [SERPINA1 protein mutant form results in increased cleavage of and results in increased activity of CASP4 protein] (PMID 17559149)
- ursodoxicoltaurine inhibits the reaction [SERPINA1 protein mutant form results in increased activity of CASP7 protein] (PMID 17559149)
- ursodoxicoltaurine inhibits the reaction [Thapsigargin results in increased activity of CASP7 protein] (PMID 12198651)
- [Chenodeoxycholic Acid co-treated with ursodoxicoltaurine] results in increased activity of CASP9 protein (PMID 14976352)
- ursodoxicoltaurine inhibits the reaction [Taurodeoxycholic Acid results in increased activity of CASP9 protein] (PMID 12773247)
- ursodoxicoltaurine inhibits the reaction [Xylitol results in increased expression of CHAC1 protein] (PMID 32275922)
- CYP3A4 protein results in increased hydroxylation of ursodoxicoltaurine (PMID 36473578)
- ursodoxicoltaurine inhibits the reaction [Cyclosporine results in increased expression of and affects the localization of DDIT3 protein] (PMID 35033536)
- ursodoxicoltaurine inhibits the reaction [hydroquinone results in increased expression of and affects the localization of DDIT3 protein] (PMID 24053669)
- ursodoxicoltaurine inhibits the reaction [pachymic acid results in increased expression of DDIT3 protein] (PMID 35524978)
- ursodoxicoltaurine inhibits the reaction [Tunicamycin results in increased expression of DDIT3 protein] (PMID 29027487)
- ursodoxicoltaurine inhibits the reaction [Ursolic Acid results in increased expression of DDIT3 protein] (PMID 24802810)
- ursodoxicoltaurine inhibits the reaction [Ursolic Acid results in increased phosphorylation of EIF2S1 protein] (PMID 24802810)
- ursodoxicoltaurine inhibits the reaction [Tunicamycin results in decreased expression of ERGIC3 protein] (PMID 27588471)
- ursodoxicoltaurine inhibits the reaction [Dronabinol results in increased expression of ESRRG mRNA] (PMID 31054322)
- ursodoxicoltaurine inhibits the reaction [Dronabinol results in increased expression of FLT1 mRNA] (PMID 31054322)
- ursodoxicoltaurine inhibits the reaction [Taurolithocholic Acid results in increased expression of FOS mRNA] (PMID 18164257)
- ursodoxicoltaurine inhibits the reaction [Amiodarone results in increased expression of HSPA5 mRNA] (PMID 25295624)
- ursodoxicoltaurine inhibits the reaction [Amiodarone results in increased expression of HSPA5 protein] (PMID 25295624)
- ursodoxicoltaurine inhibits the reaction [Glucosamine results in increased expression of HSPA5 mRNA] (PMID 20165829)
- ursodoxicoltaurine inhibits the reaction [Thapsigargin results in increased expression of HSPA5 protein] (PMID 12198651)
- ursodoxicoltaurine inhibits the reaction [Tunicamycin results in increased expression of HSPA5 protein] (PMID 29027487)
- ursodoxicoltaurine inhibits the reaction [Ursolic Acid results in increased expression of HSPA5 protein] (PMID 24802810)
- ursodoxicoltaurine inhibits the reaction [Xylitol results in increased expression of HSPA5 protein] (PMID 32275922)
- ursodoxicoltaurine inhibits the reaction [IFNA1 protein results in decreased expression of NR3C1 mRNA] (PMID 15885359)
- ursodoxicoltaurine inhibits the reaction [IFNA1 protein results in decreased expression of NR3C1 protein] (PMID 15885359)
- ursodoxicoltaurine inhibits the reaction [Glucosamine inhibits the reaction [INS results in increased uptake of Deoxyglucose]] (PMID 20165829)
- ursodoxicoltaurine inhibits the reaction [Taurolithocholic Acid results in increased expression of JUN mRNA] (PMID 18164257)
- ursodoxicoltaurine inhibits the reaction [Acetaminophen results in decreased activity of LDHA protein] (PMID 38042273)
- ursodoxicoltaurine inhibits the reaction [Glucosamine results in decreased expression of MEF2A mRNA] (PMID 20165829)
- ursodoxicoltaurine inhibits the reaction [Glucosamine results in decreased expression of MEF2A protein] (PMID 20165829)
- ursodoxicoltaurine inhibits the reaction [Ursolic Acid results in decreased phosphorylation of MTOR protein] (PMID 24802810)
- [Chenodeoxycholic Acid co-treated with ursodoxicoltaurine] results in increased cleavage of PARP1 protein (PMID 14976352)
- ursodoxicoltaurine inhibits the reaction [Glucosamine results in decreased expression of PPARGC1A mRNA] (PMID 20165829)
- ursodoxicoltaurine inhibits the reaction [Glucosamine results in decreased expression of PPARGC1A protein] (PMID 20165829)
- SLC10A1 protein results in increased uptake of ursodoxicoltaurine (PMID 34079822)
- Sodium deficiency inhibits the reaction [SLC10A1 protein results in increased uptake of ursodoxicoltaurine] (PMID 34079822)
- SLC10A2 protein results in increased uptake of ursodoxicoltaurine (PMID 34079822)
- Sodium deficiency inhibits the reaction [SLC10A2 protein results in increased uptake of ursodoxicoltaurine] (PMID 34079822)
- ursodoxicoltaurine inhibits the reaction [Glucosamine results in decreased expression of SLC2A4 mRNA] (PMID 20165829)
- ursodoxicoltaurine inhibits the reaction [Glucosamine results in decreased expression of SLC2A4 protein] (PMID 20165829)
- 3-Hydroxybutyric Acid promotes the reaction [ursodoxicoltaurine inhibits the reaction [SNCA protein results in increased susceptibility to Rotenone]] (PMID 16239214)
- ursodoxicoltaurine inhibits the reaction [SNCA protein results in increased susceptibility to Rotenone] (PMID 16239214)
- ursodoxicoltaurine inhibits the reaction [Dronabinol results in increased expression of VEGFA mRNA] (PMID 31054322)
- ursodoxicoltaurine inhibits the reaction [Glucosamine results in increased expression of XBP1 mRNA] (PMID 20165829)
- ursodoxicoltaurine inhibits the reaction [pachymic acid results in increased expression of XBP1 protein] (PMID 35524978)

Effects on cell and tissue processes:
- [Chenodeoxycholic Acid co-treated with ursodoxicoltaurine] results in increased apoptotic DNA fragmentation, in Hep G2 Cells (PMID 14976352)
- ursodoxicoltaurine inhibits the reaction [[APP gene mutant form co-treated with PSEN1 gene mutant form] results in increased apoptotic DNA fragmentation], in Neurons, Cell Line, Tumor (PMID 16923170)
- ursodoxicoltaurine inhibits the reaction [APP gene mutant form results in increased apoptotic DNA fragmentation], in Neurons, Cell Line, Tumor (PMID 16923170)
- ursodoxicoltaurine inhibits the reaction [Taurodeoxycholic Acid results in increased apoptotic DNA fragmentation], in Hep G2 Cells (PMID 12773247)
- ursodoxicoltaurine inhibits the reaction [Thapsigargin results in increased apoptotic DNA fragmentation], in Hepatocytes, Cell Line (PMID 12198651)
- [Oxaliplatin co-treated with ursodoxicoltaurine] results in increased apoptotic process, in Hep G2 Cells (PMID 19728331)
- ursodoxicoltaurine inhibits the reaction [[APP gene mutant form co-treated with PSEN1 gene mutant form] results in increased apoptotic process], in Neurons, Cell Line, Tumor (PMID 16923170)
- ursodoxicoltaurine inhibits the reaction [APP gene mutant form results in increased apoptotic process], in Neurons, Cell Line, Tumor (PMID 16923170)
- ursodoxicoltaurine inhibits the reaction [hydroquinone results in increased apoptotic process], in Retinal Pigment Epithelium, Cell Line (PMID 24053669)
- ursodoxicoltaurine inhibits the reaction [SERPINA1 protein mutant form results in increased apoptotic process], in HEK293 Cells (PMID 17559149)
- ursodoxicoltaurine inhibits the reaction [sodium iodate results in increased apoptotic process], in Retinal Pigment Epithelium, Cell Line (PMID 24053669)
- ursodoxicoltaurine inhibits the reaction [Taurodeoxycholic Acid results in increased apoptotic process], in Hep G2 Cells (PMID 12773247)
- ursodoxicoltaurine inhibits the reaction [Taurolithocholic Acid results in increased apoptotic process], in Hep G2 Cells (PMID 18164257)
- [deoxynivalenol affects bile acid and bile salt transport] which results in decreased transport of ursodoxicoltaurine, in Caco-2 Cells (PMID 35224661)
- ursodoxicoltaurine inhibits the reaction [Thapsigargin results in increased calcium-mediated signaling], in Hepatocytes, Cell Line (PMID 12198651)
- ursodoxicoltaurine inhibits the reaction [Ursolic Acid results in increased cell death], in Brain, Cell Line, Tumor (PMID 24802810)
- [ursodoxicoltaurine co-treated with Tunicamycin] results in decreased cellular metabolic process, in Hepatocytes, Cell Line (PMID 29027487)
- ursodoxicoltaurine inhibits the reaction [ABTL0812 results in decreased cellular metabolic process], in A549 Cells (PMID 32397857)
- ursodoxicoltaurine inhibits the reaction [ABTL0812 results in decreased cellular metabolic process], in Pancreas, Cell Line, Tumor (PMID 32397857)
- ursodoxicoltaurine results in decreased cellular metabolic process, in Hepatocytes, Cell Line (PMID 29027487)
- ursodoxicoltaurine inhibits the reaction [Indomethacin results in decreased fatty acid oxidation], in Liver, Cell Line, Tumor, Mitochondria (PMID 32535746)
- [[Bile Acids and Salts co-treated with Isoniazid] results in increased import across plasma membrane] which results in increased uptake of ursodoxicoltaurine, in Hepatocytes, Cell Line, Tumor (PMID 32673658)
- [[Polystyrenes results in increased abundance of Microplastics] which affects metabolic process] which results in increased abundance of ursodoxicoltaurine, in Liver, Epithelial Cells, Cell Line, Transformed (PMID 38065500)
- ursodoxicoltaurine promotes the reaction [hyperoside inhibits the reaction [Particulate Matter results in increased negative regulation of cell population proliferation]], in HaCaT Cells (PMID 38848825)
- ursodoxicoltaurine inhibits the reaction [Amiodarone results in increased neutral lipid biosynthetic process], in Liver, Cell Line, Tumor (PMID 32535746)
- ursodoxicoltaurine inhibits the reaction [Indomethacin results in increased neutral lipid biosynthetic process], in Liver, Cell Line, Tumor (PMID 32535746)
- ursodoxicoltaurine inhibits the reaction [Rifampin results in increased neutral lipid biosynthetic process], in Liver, Cell Line, Tumor (PMID 32535746)
- ursodoxicoltaurine inhibits the reaction [Troglitazone results in increased neutral lipid biosynthetic process], in Liver, Cell Line, Tumor (PMID 32535746)
- ursodoxicoltaurine inhibits the reaction [Tunicamycin results in increased phospholipase A2 activity], in Hepatocytes, Cell Line (PMID 29027487)
- ursodoxicoltaurine inhibits the reaction [pachymic acid results in increased positive regulation of apoptotic process], in HeLa Cells (PMID 35524978)
- ursodoxicoltaurine promotes the reaction [hyperoside inhibits the reaction [Particulate Matter results in increased positive regulation of cell death]], in HaCaT Cells (PMID 38848825)
- ursodoxicoltaurine results in decreased response to carbohydrate, in Skin, Cell Line, Tumor (PMID 32275922)
- [ursodoxicoltaurine results in decreased response to carbohydrate] which results in decreased susceptibility to Xylitol, in Skin, Cell Line, Tumor (PMID 32275922)
- ursodoxicoltaurine inhibits the reaction [[Tunicamycin affects unsaturated fatty acid biosynthetic process] which results in decreased abundance of Arachidonic Acid], in Hepatocytes, Cell Line (PMID 29027487)
- ursodoxicoltaurine inhibits the reaction [[Tunicamycin affects unsaturated fatty acid biosynthetic process] which results in decreased abundance of Docosahexaenoic Acids], in Hepatocytes, Cell Line (PMID 29027487)
